MNXR201529: reaction in the MetaNetX namespace

Reaction: reduced [NADPH--hemoprotein reductase] + (S)-nicotine + O2 = oxidized [NADPH--hemoprotein reductase] + formaldehyde + (S)-nornicotine + H2O
Not balanced or not checked.

The same reaction in each source database:
- Rhea 70999: (S)-nicotine + reduced [NADPH--hemoprotein reductase] + O2 = (S)-nornicotine + formaldehyde + oxidized [NADPH--hemoprotein reductase] + H2O + H(+)
